Organism: Cereibacter sphaeroides (strain ATCC 17029 / ATH 2.4.9) (Rhodobacter sphaeroides)

Sub-pathway: CO(2) and NH(3) from urea (urease route)
Step 1 of 1: Urease subunit gamma, gene ureA (Rsph17029_1954), UniProt A3PL42, EC 3.5.1.5
  urea + 2 H2O + H(+) = hydrogencarbonate + 2 NH4(+) [RHEA:20557]
  Location: Cytoplasm
  Evidence for the pathway: by sequence model
Step 1 of 1: Urease subunit beta, gene ureB (Rsph17029_1953), UniProt A3PL41, EC 3.5.1.5
  urea + 2 H2O + H(+) = hydrogencarbonate + 2 NH4(+) [RHEA:20557]
  Location: Cytoplasm
  Evidence for the pathway: by sequence model
Step 1 of 1: Urease subunit alpha, gene ureC (Rsph17029_1950), UniProt A3PL38, EC 3.5.1.5
  urea + 2 H2O + H(+) = hydrogencarbonate + 2 NH4(+) [RHEA:20557]
  Cofactors: Ni cation
  Location: Cytoplasm
  Evidence for the pathway: by sequence model

Pathway: urea degradation (nitrogen metabolism) in Cereibacter sphaeroides (strain ATCC 17029 / ATH 2.4.9) (Rhodobacter sphaeroides).
